MAP2K1 (mitogen-activated protein kinase kinase 1)
Oryctolagus cuniculus, PhosphoSitePlus regulatory sites

Protein type: EC 2.7.12.2; KINASE; Kinase, protein; Protein kinase, STE; Protein kinase, dual-specificity (non-receptor)
UniProt: P29678

Modified sites with a known effect (2):
- S218 phosphorylation: VSGQLIDsMANSFVG | domain Pkinase | function: enzymatic activity, induced | note: in vitro | PMID 7873542
- S222 phosphorylation: LIDSMANsFVGTRSY | domain Pkinase | function: enzymatic activity, induced | note: in vitro | PMID 7873542
